glycine in an organism that the file does not name
Subsystem of OptFlux repository model iJK849, a genome-scale metabolic model of an organism that the file does not name. It holds 1 reaction.

1. AGAT
   glyx + ala → gly + pyr  (mitochondrion)